# Inulin (JAN/USP)
KEGG drug D00171

Properties:
* Formula: (C12H20O10)n

Efficacy:
* Diagnostic (renal function determination)

Classification:
* Therapeutic category of drugs in Japan > 7  Agents not mainly for therapeutic purpose > 72  Intracorporeal diagnostic agents > 722  Various function testing reagents > 7225  Diagnostic reagents for renal function
* New drug approvals in Japan [br08318.html] > Drugs with new active ingredients
* New drug approvals in the USA, Europe and Japan [br08328.html] > Approval dates by FDA, EMA and PMDA

Comment:
* Same as: C03323
* Therapeutic category: 7225
* Product: D00171<JP>

Cross-references:
* CAS: 9005-80-5
* PubChem: 7847239
* ChEBI: 15443
* NIKKAJI: J44.405G
